Heparan sulfate proteoglycan catabolic process (Dmel)
GO-CAM causal activity model. Organism: Drosophila melanogaster.

Activities in causal order:
1. heparanase activity, enabled by protein [curator inference: GO_REF:0000111]
   input: heparan sulfate
   occurs in: lysosome [GO_REF:0000111]
   part of: heparan sulfate proteoglycan catabolic process [GO_REF:0000111]
   provides input for step 2 (Ids iduronate-2-sulfatase activity)

2. iduronate-2-sulfatase activity, enabled by Ids [mutant phenotype: PMID 33142967]
   occurs in: lysosome [GO_REF:0000024]
   part of: heparan sulfate proteoglycan catabolic process [GO_REF:0000024]
   provides input for step 3 (Idua L-iduronidase activity) [mutant phenotype: FB:FBrf0247157, PMID 33142967]

3. L-iduronidase activity, enabled by Idua [direct assay: PMID 35011691]
   occurs in: lysosome [GO_REF:0000024]
   output: α-L-iduronate [FB:FBrf0252369, PMID 35011691]
   part of: heparan sulfate proteoglycan catabolic process [GO_REF:0000024]
   provides input for step 4 (Sgsh N-sulfoglucosamine sulfohydrolase activity) [direct assay: FB:FBrf0252369, PMID 35011691]

4. N-sulfoglucosamine sulfohydrolase activity, enabled by Sgsh [sequence similarity: GO_REF:0000024]
   occurs in: lysosome [GO_REF:0000024]
   part of: heparan sulfate proteoglycan catabolic process [PMID 29408731]
   provides input for step 5 (Hgsnat heparan-alpha-glucosaminide N-acetyltransferase activity)

5. heparan-alpha-glucosaminide N-acetyltransferase activity, enabled by Hgsnat [sequence similarity: GO_REF:0000024]
   occurs in: lysosomal membrane [GO_REF:0000024]
   part of: heparan sulfate proteoglycan catabolic process [PMID 38238109]
   provides input for step 6 (Naglu alpha-N-acetylglucosaminidase activity) [sequence similarity: FB:FBrf0255270, GO_REF:0000024]

6. alpha-N-acetylglucosaminidase activity, enabled by Naglu [sequence similarity: GO_REF:0000024]
   occurs in: lysosomal lumen [PMID 36430913]
   output: aldehydo-N-acetyl-D-glucosamine [FB:FBrf0255270, GO_REF:0000024]
   part of: heparan sulfate proteoglycan catabolic process [GO_REF:0000024]
   provides input for step 7 (betaGlu beta-glucuronidase activity) [sequence similarity: FB:FBrf0255270, GO_REF:0000024]

7. beta-glucuronidase activity, enabled by betaGlu [direct assay: PMID 6408073]
   occurs in: lysosome [GO_REF:0000024]
   output: D-glucopyranuronate [FB:FBrf0039685, PMID 6408073]
   part of: heparan sulfate proteoglycan catabolic process [GO_REF:0000024]
   provides input for step 8 (Gns N-acetylglucosamine-6-sulfatase activity) [direct assay: FB:FBrf0039685, PMID 6408073]

8. N-acetylglucosamine-6-sulfatase activity, enabled by Gns [sequence similarity: GO_REF:0000024]
   occurs in: lysosome [GO_REF:0000024]
   part of: heparan sulfate proteoglycan catabolic process [GO_REF:0000024]

Gene products: Gns, Hgsnat, Ids, Idua, Naglu, Sgsh, betaGlu